Equation: 6-acetamido-3-aminohexanoate + 2-oxoglutarate = 6-acetamido-3-oxohexanoate + L-glutamate
Left side:
- 6-acetamido-3-aminohexanoate [6-acetamido-3-aminohexanoic acid zwitterion]: CHEBI:58498; formula C8H16N2O3, charge 0; SMILES CC(=O)NCCCC([NH3+])CC(=O)[O-]
- 2-oxoglutarate [2-oxoglutarate(2−)]: CHEBI:16810; formula C5H4O5, charge -2; SMILES O=C([O-])CCC(=O)C(=O)[O-]
Right side:
- 6-acetamido-3-oxohexanoate: CHEBI:17982; formula C8H12NO4, charge -1; SMILES CC(=O)NCCCC(=O)CC(=O)[O-]
- L-glutamate [L-glutamate(1−)]: CHEBI:29985; formula C5H8NO4, charge -1; SMILES [NH3+][C@@H](CCC(=O)[O-])C(=O)[O-]
Reaction SMILES (left to right): CC(=O)NCCCC([NH3+])CC(=O)[O-].O=C([O-])CCC(=O)C(=O)[O-]>>CC(=O)NCCCC(=O)CC(=O)[O-].[NH3+][C@@H](CCC(=O)[O-])C(=O)[O-]
Status: approved, chemically balanced.

Literature: PMID:44448

Enzyme classification: EC 2.6.1.65, N(6)-acetyl-beta-lysine transaminase
Gene Ontology function: GO:0047317 N6-acetyl-beta-lysine:2-oxoglutarate transaminase activity
Cross-references: MetaCyc 2.6.1.65-RXN; KEGG R04028
Rhea entry RHEA:16889.
